MNXR205242: reaction in the MetaNetX namespace

Reaction: NADH (MNXM10) + acetyl-CoA (MNXM1104266) + diphosphate (MNXM11) + gamma- 12(13)-EpODE (MNXM1370207) + AMP (MNXM728294) + H2O2 (MNXM732620) = 14,15-EET (MNXM1560303) + ATP (MNXM3) + CoA (MNXM727276) + O2 (MNXM735438) + NAD(+) (MNXM8) + 2 H2O (WATER)
Not balanced or not checked.
Compounds:
- NADH (MNXM10; chebi:57945), C21H27N7O14P2, charge -2, SMILES NC(=O)C1=CN([C@@H]2O[C@H](COP(=O)([O-])OP(=O)([O-])OC[C@H]3O[C@@H](N4C=NC5=C4N=CN=C5N)[C@H](O)[C@@H]3O)[C@@H](O)[C@H]2O)C=CC1
- acetyl-CoA (MNXM1104266; chebi:57288), C23H34N7O17P3S, charge -4, SMILES CC(=O)SCCNC(=O)CCNC(=O)[C@H](O)C(C)(C)COP(=O)([O-])OP(=O)([O-])OC[C@H]1O[C@@H](N2C=NC3=C2N=CN=C3N)[C@H](O)[C@@H]1OP(=O)([O-])[O-]
- diphosphate (MNXM11; chebi:33019), HO7P2, charge -3, SMILES [H]OP(=O)([O-])OP(=O)([O-])[O-]
- gamma- 12(13)-EpODE (MNXM1370207; chebi:188182), C18H30O3, charge 0, SMILES CCCCCC1OC1C/C=C\C/C=C\CCCCC(=O)O
- AMP (MNXM728294; chebi:456215), C10H12N5O7P, charge -2, SMILES NC1=NC=NC2=C1N=CN2[C@@H]1O[C@H](COP(=O)([O-])[O-])[C@@H](O)[C@H]1O
- H2O2 (MNXM732620; chebi:16240), H2O2, charge 0, SMILES [H]OO[H]
- 14,15-EET (MNXM1560303; vmhM:C14771), C20H31O3, charge -1, SMILES CCCCCC1OC1C/C=C\C/C=C\CC=CCCCC(=O)[O-]
- ATP (MNXM3; chebi:30616), C10H12N5O13P3, charge -4, SMILES NC1=NC=NC2=C1N=CN2[C@@H]1O[C@H](COP(=O)([O-])OP(=O)([O-])OP(=O)([O-])[O-])[C@@H](O)[C@H]1O
- CoA (MNXM727276; chebi:57287), C21H32N7O16P3S, charge -4, SMILES CC(C)(COP(=O)([O-])OP(=O)([O-])OC[C@H]1O[C@@H](N2C=NC3=C2N=CN=C3N)[C@H](O)[C@@H]1OP(=O)([O-])[O-])[C@@H](O)C(=O)NCCC(=O)NCCS
- O2 (MNXM735438; chebi:15379), O2, charge 0, SMILES O=O
- NAD(+) (MNXM8; chebi:57540), C21H26N7O14P2, charge -1, SMILES NC(=O)C1=CC=C[N+]([C@@H]2O[C@H](COP(=O)([O-])OP(=O)([O-])OC[C@H]3O[C@@H](N4C=NC5=C4N=CN=C5N)[C@H](O)[C@@H]3O)[C@@H](O)[C@H]2O)=C1
- H2O (WATER; mnx:WATER), H2O, charge 0, SMILES [H]O[H]

The same reaction in each source database:
- VMH HMR_1068: 2 Water + O2 + ATP + Nicotinamide adenine dinucleotide + Coenzyme A + 14,15-EET => Hydrogen peroxide + Nicotinamide adenine dinucleotide - reduced + Acetyl-CoA + AMP + Diphosphate + 12(13)-Epoxy-6Z,9Z-Octadecadienoic Acid
